Relations of Homo sapiens SNORD116-4 in Comparative Toxicogenomics Database, through Pathway Commons

SNORD116-4 is affected by benzo[a]pyrene [PMID 27901495]; cisplatin [PMID 27392435]; cyclosporin A [PMID 27989131]; formaldehyde [PMID 27905399].